A KEGG ortholog group

[Functional classification]
KEGG Orthology (KO) > Brite Hierarchies > Protein families: genetic information processing > DNA repair and recombination proteins
DNA repair and recombination proteins > Eukaryotic type > DSBR (double strand breaks repair) > HR (homologous recombination) > SMC5-SMC6 complex

Name of this ortholog: EP300-interacting inhibitor of differentiation 3
KEGG ortholog K22826
Symbol: EID3, NSMCE4B

[Genes in model organisms]
Homo sapiens (human): EID3
Mus musculus (house mouse): Eid3
Rattus norvegicus (rat): Eid3

[References]
Bavner A et al. EID3 is a novel EID family member and an inhibitor of CBP-dependent co-activation. Nucleic Acids Res 33:3561-9 (2005) PMID:15987788
